Pathway figure: Gene Coexpression Network Analysis Indicates that Hub Genes Related to Photosynthesis and Starch Synthesis Modulate Salt Stress Tolerance in Ulmus pumila
Paper: Gene Coexpression Network Analysis Indicates that Hub Genes Related to Photosynthesis and Starch Synthesis Modulate Salt Stress Tolerance in Ulmus pumila. Panfei Chen, et al. Int J Mol Sci. 2021 May;22(9):4410. PMC8122946, F6
Automatic matches of the figure's words to Homo sapiens gene names (unchecked): TRA, GIP, GAN

Caption: DEGs are involved in photosynthesis, carbon fixation, and starch biosynthesis. (a) Photosynthesis and carbon fixation pathway; (b) Starch biosynthesis pathway. The color of the rectangle represents the changes of gene expression under NaCl treatment, red indicates upregulated and blue indicates downregulated over the full-time series (09:00–21:00). The yellow represents DEGs with both differentially upregulated and downregulated expressions over the time series. FDP: beta-D-fructose 1, 6-bisphosphate, F6P: beta-D-fructose 6-phosphate, G6P: alpha-D-glucose 6-phosphate, G1P: D-glucose 1-phosphate. The details of gene annotation and expression changes are shown in , respectively. (c) Verification and expression analysis of selected DEGs by quantitative real-time PCR (qRT-PCR). Data are presented as means ± SD (n = 3).
